Novobiocin
KEGG compound C05080

[Properties]
  Formula: C31H36N2O11
  Exact mass: 612.2319
  Mol weight: 612.62

[Reactions]
  Decarbamoylnovobiocin + Carbamoyl phosphate <=> Novobiocin + Orthophosphate (R06772, EC 2.1.3.12)

[Pathways]
  Novobiocin biosynthesis (map00401)
  Metabolic pathways (map01100)
  Biosynthesis of secondary metabolites (map01110)

[Classification]
  Compounds with biological roles > Antibiotics > Others > Aromatic compounds
  Secondary metabolites in pathway maps [br08011.html] > Biosynthetic pathways and modules of secondary metabolites

[Cross-references]
  CAS: 303-81-1
  PubChem: 7526
  KNApSAcK: C00002487
  PDB-CCD: NOV[PDBj]
  NIKKAJI: J68.034F
